Pathway figure: Graphical abstract illustrates the pathway for DIC through crosstalk between CAMP, PI3K/AKT, and FOXO
Paper: Protective Role of Menthol Against Doxorubicin-Induced Cardiac Injury Through Suppression of TLR4/MAPK/NF-κB Signaling and Oxidative Stress. Mona Mansour, et al. Pharmaceuticals (Basel). 2026 Jan;19(1). PMC12845496, F6

Caption: Graphical abstract illustrates the pathway for DIC through crosstalk between CAMP, PI3K/AKT, and FOXO.1, PTP.1B /p53/caspase-3
